MNXR132186: cyclomaltodextrin glucanotransferase

Reaction: Oligosaccharide + methanol = methyl alpha-D-glucopyranoside + gamma-cyclodextrin
Not balanced or not checked.
EC numbers: 2.4.1.19 (cyclomaltodextrin glucanotransferase)

The same reaction in each source database:
- SABIO-RK 13628: alpha-Methyl-D-glucopyranoside + gamma-Cyclodextrin = Methanol + Maltodextrin
